Target: ZNF704
Organism: Homo sapiens
Identifier: Q6ZNC4
Protein name: Zinc finger protein 704

Regulation collected from pathway and interaction resources:
1. FOXP3 (Forkhead box protein P3) regulates transcription of ZNF704 [HTRIdb; PMID 20554955]
2. hsa-miR-7978 targets the mRNA of ZNF704 [miRTarBase; PMID 38937788]

Intercellular roles and location: intracellular